EC 3.4.22.37: gingipain R

Other names: Arg-gingipain; argingipain; gingipain-1
Class: Hydrolases (EC 3.-.-.-) > Acting on peptide bonds (peptidases) (EC 3.4.-.-) > Cysteine endopeptidases (EC 3.4.22.-)
Reaction catalysed:
- Hydrolysis of proteins and small molecule substrates, with a preference for Arg in P1
Comments:
- Strongly activated by glycine and stabilized by calcium.
- Belongs to peptidase family C25.

Swiss-Prot proteins (4 in 3 organisms):
- Porphyromonas gingivalis (Bacteroides gingivalis): rgpA (P28784)
- Porphyromonas gingivalis (strain ATCC 33277 / DSM 20709 / CIP 103683 / JCM 12257 / NCTC 11834 / 2561): rgpA (B2RM93), rgpB (B2RKU0)
- Porphyromonas gingivalis (strain ATCC BAA-308 / W83): rgpB (P95493)
